Organism: Homo sapiens
Modification: phosphorylation

Substrates and sites (the sources may list a subunit or partner of the modifying enzyme):
1. CDK5RAP2: Thr102 [PhosphoSite, Sparser; PMID 33280275]; Ser140 [PhosphoSite, REACH, RLIMS-P, SIGNOR, Sparser; PMID 26192437, 27600824, 28326224, 33280275, 33399854]
2. CLIP1: Thr13 [PhosphoSite]; Thr27 [PhosphoSite]; Thr36 [PhosphoSite]; Thr191 [PhosphoSite]; Thr459 [PhosphoSite]; Thr1099 [PhosphoSite]; Ser1188 [PhosphoSite]; Ser1190 [PhosphoSite]; Ser1225 [PhosphoSite]; Ser1318 [PhosphoSite]; Thr1384 [PhosphoSite]
3. RAB7A: Ser72 [REACH, SIGNOR, Sparser; PMID 32017888, 32969543, 33459343]

Enzyme: LRRK1
Protein name: Leucine-rich repeat serine/threonine-protein kinase 1